An enzyme

Reaction:
  1-(4-hydroxyphenyl)-2-aminoethanol = (4-hydroxyphenyl)acetaldehyde + NH3

Reactions in KEGG:
  Octopamine <=> 4-Hydroxyphenylacetaldehyde + Ammonia (R03358)

Substrates:
  1-(4-hydroxyphenyl)-2-aminoethanol

Products:
  4-hydroxyphenylacetaldehyde; NH3

Name of this enzyme: octopamine dehydratase
EC 4.2.1.87
Class: Lyases > Carbon-oxygen lyases > Hydro-lyases
Systematic name: 1-(4-hydroxyphenyl)-2-aminoethanol hydro-lyase [deaminating; (4-hydroxyphenyl)acetaldehyde-forming]
Also called: octopamine hydrolyase; octopamine hydro-lyase (deaminating)

Comment:
  The enzyme-catalysed reaction is believed to be dehydration to an enamine, which is spontaneously hydrolysed to an aldehyde and ammonia.

History:
  EC 4.2.1.87 created 1989

References:
  Cuskey SM et al. Initial catabolism of aromatic biogenic amines by Pseudomonas aeruginosa PAO: pathway description, mapping of mutations, and cloning of essential genes. J Bacteriol 169:2398-404 (1987) PMID:3034855
